MNXR205598: reaction in the MetaNetX namespace

Reaction: urate (MNXM1105965) = urate radical (MNXM1581319)
Not balanced or not checked.
Compounds:
- urate (MNXM1105965; chebi:17775), C5H4N4O3, charge 0, SMILES O=C1NC(=O)C2=C(N1)NC(=O)N2
- urate radical (MNXM1581319; vmhM:CE6252)

The same reaction in each source database:
- VMH HMR_6607: Water + urate radical => Urate + hydroxide ion
- VMH RE2591C: Urate => h + urate radical
